Curated chemical-gene interactions, Comparative Toxicogenomics Database (part 27 of 37)
Organism: Homo sapiens

- [NOG protein co-treated with the compound co-treated with dorsomorphin co-treated with 4-(5-benzo(1,3)dioxol-5-yl-4-pyridin-2-yl-1H-imidazol-2-yl)benzamide] results in decreased expression of TDP1 mRNA (PMID 27188386)
- [NOG protein co-treated with the compound co-treated with dorsomorphin co-treated with 4-(5-benzo(1,3)dioxol-5-yl-4-pyridin-2-yl-1H-imidazol-2-yl)benzamide] results in decreased expression of TDRD3 mRNA (PMID 27188386)
- [NOG protein co-treated with the compound co-treated with dorsomorphin co-treated with 4-(5-benzo(1,3)dioxol-5-yl-4-pyridin-2-yl-1H-imidazol-2-yl)benzamide] results in decreased expression of TDRKH mRNA (PMID 27188386)
- [NOG protein co-treated with the compound co-treated with dorsomorphin co-treated with 4-(5-benzo(1,3)dioxol-5-yl-4-pyridin-2-yl-1H-imidazol-2-yl)benzamide] results in decreased expression of TEAD2 mRNA (PMID 27188386)
- [NOG protein co-treated with the compound co-treated with dorsomorphin co-treated with 4-(5-benzo(1,3)dioxol-5-yl-4-pyridin-2-yl-1H-imidazol-2-yl)benzamide] results in decreased expression of TEF mRNA (PMID 27188386)
- [NOG protein co-treated with the compound co-treated with dorsomorphin co-treated with 4-(5-benzo(1,3)dioxol-5-yl-4-pyridin-2-yl-1H-imidazol-2-yl)benzamide] results in decreased expression of TESMIN mRNA (PMID 27188386)
- [NOG protein co-treated with the compound co-treated with dorsomorphin co-treated with 4-(5-benzo(1,3)dioxol-5-yl-4-pyridin-2-yl-1H-imidazol-2-yl)benzamide] results in decreased expression of TFPI mRNA (PMID 27188386)
- [NOG protein co-treated with the compound co-treated with dorsomorphin co-treated with 4-(5-benzo(1,3)dioxol-5-yl-4-pyridin-2-yl-1H-imidazol-2-yl)benzamide] results in decreased expression of TGIF1 mRNA (PMID 27188386)
- [NOG protein co-treated with the compound co-treated with dorsomorphin co-treated with 4-(5-benzo(1,3)dioxol-5-yl-4-pyridin-2-yl-1H-imidazol-2-yl)benzamide] results in decreased expression of THAP2 mRNA (PMID 27188386)
- [NOG protein co-treated with the compound co-treated with dorsomorphin co-treated with 4-(5-benzo(1,3)dioxol-5-yl-4-pyridin-2-yl-1H-imidazol-2-yl)benzamide] results in decreased expression of THAP9 mRNA (PMID 27188386)
- [NOG protein co-treated with the compound co-treated with dorsomorphin co-treated with 4-(5-benzo(1,3)dioxol-5-yl-4-pyridin-2-yl-1H-imidazol-2-yl)benzamide] results in decreased expression of THNSL1 mRNA (PMID 27188386)
- [NOG protein co-treated with the compound co-treated with dorsomorphin co-treated with 4-(5-benzo(1,3)dioxol-5-yl-4-pyridin-2-yl-1H-imidazol-2-yl)benzamide] results in decreased expression of THUMPD3-AS1 mRNA (PMID 27188386)
- [NOG protein co-treated with the compound co-treated with dorsomorphin co-treated with 4-(5-benzo(1,3)dioxol-5-yl-4-pyridin-2-yl-1H-imidazol-2-yl)benzamide] results in decreased expression of TIA1 mRNA (PMID 27188386)
- [NOG protein co-treated with the compound co-treated with dorsomorphin co-treated with 4-(5-benzo(1,3)dioxol-5-yl-4-pyridin-2-yl-1H-imidazol-2-yl)benzamide] results in decreased expression of TIGD1 mRNA (PMID 27188386)
- [NOG protein co-treated with the compound co-treated with dorsomorphin co-treated with 4-(5-benzo(1,3)dioxol-5-yl-4-pyridin-2-yl-1H-imidazol-2-yl)benzamide] results in decreased expression of TIGD4 mRNA (PMID 27188386)
- [NOG protein co-treated with the compound co-treated with dorsomorphin co-treated with 4-(5-benzo(1,3)dioxol-5-yl-4-pyridin-2-yl-1H-imidazol-2-yl)benzamide] results in decreased expression of TIMELESS mRNA (PMID 27188386)
- [NOG protein co-treated with the compound co-treated with dorsomorphin co-treated with 4-(5-benzo(1,3)dioxol-5-yl-4-pyridin-2-yl-1H-imidazol-2-yl)benzamide] results in decreased expression of TK2 mRNA (PMID 27188386)
- [NOG protein co-treated with the compound co-treated with dorsomorphin co-treated with 4-(5-benzo(1,3)dioxol-5-yl-4-pyridin-2-yl-1H-imidazol-2-yl)benzamide] results in decreased expression of TKFC mRNA (PMID 27188386)
- [NOG protein co-treated with the compound co-treated with dorsomorphin co-treated with 4-(5-benzo(1,3)dioxol-5-yl-4-pyridin-2-yl-1H-imidazol-2-yl)benzamide] results in decreased expression of TLCD5 mRNA (PMID 27188386)
- [NOG protein co-treated with the compound co-treated with dorsomorphin co-treated with 4-(5-benzo(1,3)dioxol-5-yl-4-pyridin-2-yl-1H-imidazol-2-yl)benzamide] results in decreased expression of TLE4 mRNA (PMID 27188386)
- [NOG protein co-treated with the compound co-treated with dorsomorphin co-treated with 4-(5-benzo(1,3)dioxol-5-yl-4-pyridin-2-yl-1H-imidazol-2-yl)benzamide] results in decreased expression of TLE5 mRNA (PMID 27188386)
- [NOG protein co-treated with the compound co-treated with dorsomorphin co-treated with 4-(5-benzo(1,3)dioxol-5-yl-4-pyridin-2-yl-1H-imidazol-2-yl)benzamide] results in decreased expression of TLK1 mRNA (PMID 27188386)
- [NOG protein co-treated with the compound co-treated with dorsomorphin co-treated with 4-(5-benzo(1,3)dioxol-5-yl-4-pyridin-2-yl-1H-imidazol-2-yl)benzamide] results in decreased expression of TLK2 mRNA (PMID 27188386)
- [NOG protein co-treated with the compound co-treated with dorsomorphin co-treated with 4-(5-benzo(1,3)dioxol-5-yl-4-pyridin-2-yl-1H-imidazol-2-yl)benzamide] results in decreased expression of TM6SF1 mRNA (PMID 27188386)
- [NOG protein co-treated with the compound co-treated with dorsomorphin co-treated with 4-(5-benzo(1,3)dioxol-5-yl-4-pyridin-2-yl-1H-imidazol-2-yl)benzamide] results in decreased expression of TM7SF2 mRNA (PMID 27188386)
- [NOG protein co-treated with the compound co-treated with dorsomorphin co-treated with 4-(5-benzo(1,3)dioxol-5-yl-4-pyridin-2-yl-1H-imidazol-2-yl)benzamide] results in decreased expression of TM9SF3 mRNA (PMID 27188386)
- [NOG protein co-treated with the compound co-treated with dorsomorphin co-treated with 4-(5-benzo(1,3)dioxol-5-yl-4-pyridin-2-yl-1H-imidazol-2-yl)benzamide] results in decreased expression of TMCC1 mRNA (PMID 27188386)
- [NOG protein co-treated with the compound co-treated with dorsomorphin co-treated with 4-(5-benzo(1,3)dioxol-5-yl-4-pyridin-2-yl-1H-imidazol-2-yl)benzamide] results in decreased expression of TMEM106B mRNA (PMID 27188386)
- [NOG protein co-treated with the compound co-treated with dorsomorphin co-treated with 4-(5-benzo(1,3)dioxol-5-yl-4-pyridin-2-yl-1H-imidazol-2-yl)benzamide] results in decreased expression of TMEM121B mRNA (PMID 27188386)
- [NOG protein co-treated with the compound co-treated with dorsomorphin co-treated with 4-(5-benzo(1,3)dioxol-5-yl-4-pyridin-2-yl-1H-imidazol-2-yl)benzamide] results in decreased expression of TMEM161B-DT mRNA (PMID 27188386)
- [NOG protein co-treated with the compound co-treated with dorsomorphin co-treated with 4-(5-benzo(1,3)dioxol-5-yl-4-pyridin-2-yl-1H-imidazol-2-yl)benzamide] results in decreased expression of TMEM169 mRNA (PMID 27188386)
- [NOG protein co-treated with the compound co-treated with dorsomorphin co-treated with 4-(5-benzo(1,3)dioxol-5-yl-4-pyridin-2-yl-1H-imidazol-2-yl)benzamide] results in decreased expression of TMEM178A mRNA (PMID 27188386)
- [NOG protein co-treated with the compound co-treated with dorsomorphin co-treated with 4-(5-benzo(1,3)dioxol-5-yl-4-pyridin-2-yl-1H-imidazol-2-yl)benzamide] results in decreased expression of TMEM17 mRNA (PMID 27188386)
- [NOG protein co-treated with the compound co-treated with dorsomorphin co-treated with 4-(5-benzo(1,3)dioxol-5-yl-4-pyridin-2-yl-1H-imidazol-2-yl)benzamide] results in decreased expression of TMEM18 mRNA (PMID 27188386)
- [NOG protein co-treated with the compound co-treated with dorsomorphin co-treated with 4-(5-benzo(1,3)dioxol-5-yl-4-pyridin-2-yl-1H-imidazol-2-yl)benzamide] results in decreased expression of TMEM225B mRNA (PMID 27188386)
- [NOG protein co-treated with the compound co-treated with dorsomorphin co-treated with 4-(5-benzo(1,3)dioxol-5-yl-4-pyridin-2-yl-1H-imidazol-2-yl)benzamide] results in decreased expression of TMEM242 mRNA (PMID 27188386)
- [NOG protein co-treated with the compound co-treated with dorsomorphin co-treated with 4-(5-benzo(1,3)dioxol-5-yl-4-pyridin-2-yl-1H-imidazol-2-yl)benzamide] results in decreased expression of TMEM254 mRNA (PMID 27188386)
- [NOG protein co-treated with the compound co-treated with dorsomorphin co-treated with 4-(5-benzo(1,3)dioxol-5-yl-4-pyridin-2-yl-1H-imidazol-2-yl)benzamide] results in decreased expression of TMEM267 mRNA (PMID 27188386)
- [NOG protein co-treated with the compound co-treated with dorsomorphin co-treated with 4-(5-benzo(1,3)dioxol-5-yl-4-pyridin-2-yl-1H-imidazol-2-yl)benzamide] results in decreased expression of TMEM31 mRNA (PMID 27188386)
- [NOG protein co-treated with the compound co-treated with dorsomorphin co-treated with 4-(5-benzo(1,3)dioxol-5-yl-4-pyridin-2-yl-1H-imidazol-2-yl)benzamide] results in decreased expression of TMEM42 mRNA (PMID 27188386)
- [NOG protein co-treated with the compound co-treated with dorsomorphin co-treated with 4-(5-benzo(1,3)dioxol-5-yl-4-pyridin-2-yl-1H-imidazol-2-yl)benzamide] results in decreased expression of TMEM44 mRNA (PMID 27188386)
- [NOG protein co-treated with the compound co-treated with dorsomorphin co-treated with 4-(5-benzo(1,3)dioxol-5-yl-4-pyridin-2-yl-1H-imidazol-2-yl)benzamide] results in decreased expression of TMEM74 mRNA (PMID 27188386)
- [NOG protein co-treated with the compound co-treated with dorsomorphin co-treated with 4-(5-benzo(1,3)dioxol-5-yl-4-pyridin-2-yl-1H-imidazol-2-yl)benzamide] results in decreased expression of TMEM88 mRNA (PMID 27188386)
- [NOG protein co-treated with the compound co-treated with dorsomorphin co-treated with 4-(5-benzo(1,3)dioxol-5-yl-4-pyridin-2-yl-1H-imidazol-2-yl)benzamide] results in decreased expression of TMEM8B mRNA (PMID 27188386)
- [NOG protein co-treated with the compound co-treated with dorsomorphin co-treated with 4-(5-benzo(1,3)dioxol-5-yl-4-pyridin-2-yl-1H-imidazol-2-yl)benzamide] results in decreased expression of TMEM94 mRNA (PMID 27188386)
- [NOG protein co-treated with the compound co-treated with dorsomorphin co-treated with 4-(5-benzo(1,3)dioxol-5-yl-4-pyridin-2-yl-1H-imidazol-2-yl)benzamide] results in decreased expression of TMLHE mRNA (PMID 27188386)
- [NOG protein co-treated with the compound co-treated with dorsomorphin co-treated with 4-(5-benzo(1,3)dioxol-5-yl-4-pyridin-2-yl-1H-imidazol-2-yl)benzamide] results in decreased expression of TMPO-AS1 mRNA (PMID 27188386)
- [NOG protein co-treated with the compound co-treated with dorsomorphin co-treated with 4-(5-benzo(1,3)dioxol-5-yl-4-pyridin-2-yl-1H-imidazol-2-yl)benzamide] results in decreased expression of TMTC1 mRNA (PMID 27188386)
- [NOG protein co-treated with the compound co-treated with dorsomorphin co-treated with 4-(5-benzo(1,3)dioxol-5-yl-4-pyridin-2-yl-1H-imidazol-2-yl)benzamide] results in decreased expression of TMTC4 mRNA (PMID 27188386)
- [NOG protein co-treated with the compound co-treated with dorsomorphin co-treated with 4-(5-benzo(1,3)dioxol-5-yl-4-pyridin-2-yl-1H-imidazol-2-yl)benzamide] results in decreased expression of TMX3 mRNA (PMID 27188386)
- [NOG protein co-treated with the compound co-treated with dorsomorphin co-treated with 4-(5-benzo(1,3)dioxol-5-yl-4-pyridin-2-yl-1H-imidazol-2-yl)benzamide] results in decreased expression of TNFRSF25 mRNA (PMID 27188386)
- [NOG protein co-treated with the compound co-treated with dorsomorphin co-treated with 4-(5-benzo(1,3)dioxol-5-yl-4-pyridin-2-yl-1H-imidazol-2-yl)benzamide] results in decreased expression of TNFSF4 mRNA (PMID 27188386)
- [NOG protein co-treated with the compound co-treated with dorsomorphin co-treated with 4-(5-benzo(1,3)dioxol-5-yl-4-pyridin-2-yl-1H-imidazol-2-yl)benzamide] results in decreased expression of TNKS mRNA (PMID 27188386)
- [NOG protein co-treated with the compound co-treated with dorsomorphin co-treated with 4-(5-benzo(1,3)dioxol-5-yl-4-pyridin-2-yl-1H-imidazol-2-yl)benzamide] results in decreased expression of TNRC6B mRNA (PMID 27188386)
- [NOG protein co-treated with the compound co-treated with dorsomorphin co-treated with 4-(5-benzo(1,3)dioxol-5-yl-4-pyridin-2-yl-1H-imidazol-2-yl)benzamide] results in decreased expression of TNRC6C mRNA (PMID 27188386)
- [NOG protein co-treated with the compound co-treated with dorsomorphin co-treated with 4-(5-benzo(1,3)dioxol-5-yl-4-pyridin-2-yl-1H-imidazol-2-yl)benzamide] results in decreased expression of TOB1-AS1 mRNA (PMID 27188386)
- [NOG protein co-treated with the compound co-treated with dorsomorphin co-treated with 4-(5-benzo(1,3)dioxol-5-yl-4-pyridin-2-yl-1H-imidazol-2-yl)benzamide] results in decreased expression of TOM1L1 mRNA (PMID 27188386)
- [NOG protein co-treated with the compound co-treated with dorsomorphin co-treated with 4-(5-benzo(1,3)dioxol-5-yl-4-pyridin-2-yl-1H-imidazol-2-yl)benzamide] results in decreased expression of TOP2B mRNA (PMID 27188386)
- [NOG protein co-treated with the compound co-treated with dorsomorphin co-treated with 4-(5-benzo(1,3)dioxol-5-yl-4-pyridin-2-yl-1H-imidazol-2-yl)benzamide] results in decreased expression of TOX3 mRNA (PMID 27188386)
- [NOG protein co-treated with the compound co-treated with dorsomorphin co-treated with 4-(5-benzo(1,3)dioxol-5-yl-4-pyridin-2-yl-1H-imidazol-2-yl)benzamide] results in decreased expression of TPBG mRNA (PMID 27188386)
- [NOG protein co-treated with the compound co-treated with dorsomorphin co-treated with 4-(5-benzo(1,3)dioxol-5-yl-4-pyridin-2-yl-1H-imidazol-2-yl)benzamide] results in decreased expression of TPD52 mRNA (PMID 27188386)
- [NOG protein co-treated with the compound co-treated with dorsomorphin co-treated with 4-(5-benzo(1,3)dioxol-5-yl-4-pyridin-2-yl-1H-imidazol-2-yl)benzamide] results in decreased expression of TPRA1 mRNA (PMID 27188386)
- [NOG protein co-treated with the compound co-treated with dorsomorphin co-treated with 4-(5-benzo(1,3)dioxol-5-yl-4-pyridin-2-yl-1H-imidazol-2-yl)benzamide] results in decreased expression of TPT1-AS1 mRNA (PMID 27188386)
- [NOG protein co-treated with the compound co-treated with dorsomorphin co-treated with 4-(5-benzo(1,3)dioxol-5-yl-4-pyridin-2-yl-1H-imidazol-2-yl)benzamide] results in decreased expression of TRAF3IP2-AS1 mRNA (PMID 27188386)
- [NOG protein co-treated with the compound co-treated with dorsomorphin co-treated with 4-(5-benzo(1,3)dioxol-5-yl-4-pyridin-2-yl-1H-imidazol-2-yl)benzamide] results in decreased expression of TRAPPC11 mRNA (PMID 27188386)
- [NOG protein co-treated with the compound co-treated with dorsomorphin co-treated with 4-(5-benzo(1,3)dioxol-5-yl-4-pyridin-2-yl-1H-imidazol-2-yl)benzamide] results in decreased expression of TRERF1 mRNA (PMID 27188386)
- [NOG protein co-treated with the compound co-treated with dorsomorphin co-treated with 4-(5-benzo(1,3)dioxol-5-yl-4-pyridin-2-yl-1H-imidazol-2-yl)benzamide] results in decreased expression of TRIB1 mRNA (PMID 27188386)
- [NOG protein co-treated with the compound co-treated with dorsomorphin co-treated with 4-(5-benzo(1,3)dioxol-5-yl-4-pyridin-2-yl-1H-imidazol-2-yl)benzamide] results in decreased expression of TRIB2 mRNA (PMID 27188386)
- [NOG protein co-treated with the compound co-treated with dorsomorphin co-treated with 4-(5-benzo(1,3)dioxol-5-yl-4-pyridin-2-yl-1H-imidazol-2-yl)benzamide] results in decreased expression of TRIM23 mRNA (PMID 27188386)
- [NOG protein co-treated with the compound co-treated with dorsomorphin co-treated with 4-(5-benzo(1,3)dioxol-5-yl-4-pyridin-2-yl-1H-imidazol-2-yl)benzamide] results in decreased expression of TRIM24 mRNA (PMID 27188386)
- [NOG protein co-treated with the compound co-treated with dorsomorphin co-treated with 4-(5-benzo(1,3)dioxol-5-yl-4-pyridin-2-yl-1H-imidazol-2-yl)benzamide] results in decreased expression of TRIM33 mRNA (PMID 27188386)
- [NOG protein co-treated with the compound co-treated with dorsomorphin co-treated with 4-(5-benzo(1,3)dioxol-5-yl-4-pyridin-2-yl-1H-imidazol-2-yl)benzamide] results in decreased expression of TRIM73 mRNA (PMID 27188386)
- [NOG protein co-treated with the compound co-treated with dorsomorphin co-treated with 4-(5-benzo(1,3)dioxol-5-yl-4-pyridin-2-yl-1H-imidazol-2-yl)benzamide] results in decreased expression of TRIM8 mRNA (PMID 27188386)
- [NOG protein co-treated with the compound co-treated with dorsomorphin co-treated with 4-(5-benzo(1,3)dioxol-5-yl-4-pyridin-2-yl-1H-imidazol-2-yl)benzamide] results in decreased expression of TRMT10B mRNA (PMID 27188386)
- [NOG protein co-treated with the compound co-treated with dorsomorphin co-treated with 4-(5-benzo(1,3)dioxol-5-yl-4-pyridin-2-yl-1H-imidazol-2-yl)benzamide] results in decreased expression of TRMT11 mRNA (PMID 27188386)
- [NOG protein co-treated with the compound co-treated with dorsomorphin co-treated with 4-(5-benzo(1,3)dioxol-5-yl-4-pyridin-2-yl-1H-imidazol-2-yl)benzamide] results in decreased expression of TROAP mRNA (PMID 27188386)
- [NOG protein co-treated with the compound co-treated with dorsomorphin co-treated with 4-(5-benzo(1,3)dioxol-5-yl-4-pyridin-2-yl-1H-imidazol-2-yl)benzamide] results in decreased expression of TRPM3 mRNA (PMID 27188386)
- [NOG protein co-treated with the compound co-treated with dorsomorphin co-treated with 4-(5-benzo(1,3)dioxol-5-yl-4-pyridin-2-yl-1H-imidazol-2-yl)benzamide] results in decreased expression of TRPM8 mRNA (PMID 27188386)
- [NOG protein co-treated with the compound co-treated with dorsomorphin co-treated with 4-(5-benzo(1,3)dioxol-5-yl-4-pyridin-2-yl-1H-imidazol-2-yl)benzamide] results in decreased expression of TRPV1 mRNA (PMID 27188386)
- [NOG protein co-treated with the compound co-treated with dorsomorphin co-treated with 4-(5-benzo(1,3)dioxol-5-yl-4-pyridin-2-yl-1H-imidazol-2-yl)benzamide] results in decreased expression of TSC22D1-AS1 mRNA (PMID 27188386)
- [NOG protein co-treated with the compound co-treated with dorsomorphin co-treated with 4-(5-benzo(1,3)dioxol-5-yl-4-pyridin-2-yl-1H-imidazol-2-yl)benzamide] results in decreased expression of TSC22D1 mRNA (PMID 27188386)
- [NOG protein co-treated with the compound co-treated with dorsomorphin co-treated with 4-(5-benzo(1,3)dioxol-5-yl-4-pyridin-2-yl-1H-imidazol-2-yl)benzamide] results in decreased expression of TSPAN11 mRNA (PMID 27188386)
- [NOG protein co-treated with the compound co-treated with dorsomorphin co-treated with 4-(5-benzo(1,3)dioxol-5-yl-4-pyridin-2-yl-1H-imidazol-2-yl)benzamide] results in decreased expression of TSPAN18 mRNA (PMID 27188386)
- [NOG protein co-treated with the compound co-treated with dorsomorphin co-treated with 4-(5-benzo(1,3)dioxol-5-yl-4-pyridin-2-yl-1H-imidazol-2-yl)benzamide] results in decreased expression of TSPAN5 mRNA (PMID 27188386)
- [NOG protein co-treated with the compound co-treated with dorsomorphin co-treated with 4-(5-benzo(1,3)dioxol-5-yl-4-pyridin-2-yl-1H-imidazol-2-yl)benzamide] results in decreased expression of TSPOAP1-AS1 mRNA (PMID 27188386)
- [NOG protein co-treated with the compound co-treated with dorsomorphin co-treated with 4-(5-benzo(1,3)dioxol-5-yl-4-pyridin-2-yl-1H-imidazol-2-yl)benzamide] results in decreased expression of TSPOAP1 mRNA (PMID 27188386)
- [NOG protein co-treated with the compound co-treated with dorsomorphin co-treated with 4-(5-benzo(1,3)dioxol-5-yl-4-pyridin-2-yl-1H-imidazol-2-yl)benzamide] results in decreased expression of TTBK2 mRNA (PMID 27188386)
- [NOG protein co-treated with the compound co-treated with dorsomorphin co-treated with 4-(5-benzo(1,3)dioxol-5-yl-4-pyridin-2-yl-1H-imidazol-2-yl)benzamide] results in decreased expression of TTC17 mRNA (PMID 27188386)
- [NOG protein co-treated with the compound co-treated with dorsomorphin co-treated with 4-(5-benzo(1,3)dioxol-5-yl-4-pyridin-2-yl-1H-imidazol-2-yl)benzamide] results in decreased expression of TTC23 mRNA (PMID 27188386)
- [NOG protein co-treated with the compound co-treated with dorsomorphin co-treated with 4-(5-benzo(1,3)dioxol-5-yl-4-pyridin-2-yl-1H-imidazol-2-yl)benzamide] results in decreased expression of TTC28-AS1 mRNA (PMID 27188386)
- [NOG protein co-treated with the compound co-treated with dorsomorphin co-treated with 4-(5-benzo(1,3)dioxol-5-yl-4-pyridin-2-yl-1H-imidazol-2-yl)benzamide] results in decreased expression of TTC28 mRNA (PMID 27188386)
- [NOG protein co-treated with the compound co-treated with dorsomorphin co-treated with 4-(5-benzo(1,3)dioxol-5-yl-4-pyridin-2-yl-1H-imidazol-2-yl)benzamide] results in decreased expression of TTC31 mRNA (PMID 27188386)
- [NOG protein co-treated with the compound co-treated with dorsomorphin co-treated with 4-(5-benzo(1,3)dioxol-5-yl-4-pyridin-2-yl-1H-imidazol-2-yl)benzamide] results in decreased expression of TTC32 mRNA (PMID 27188386)
- [NOG protein co-treated with the compound co-treated with dorsomorphin co-treated with 4-(5-benzo(1,3)dioxol-5-yl-4-pyridin-2-yl-1H-imidazol-2-yl)benzamide] results in decreased expression of TTLL6 mRNA (PMID 27188386)
- [NOG protein co-treated with the compound co-treated with dorsomorphin co-treated with 4-(5-benzo(1,3)dioxol-5-yl-4-pyridin-2-yl-1H-imidazol-2-yl)benzamide] results in decreased expression of TTYH1 mRNA (PMID 27188386)
- [NOG protein co-treated with the compound co-treated with dorsomorphin co-treated with 4-(5-benzo(1,3)dioxol-5-yl-4-pyridin-2-yl-1H-imidazol-2-yl)benzamide] results in decreased expression of TUBA3FP mRNA (PMID 27188386)
- [NOG protein co-treated with the compound co-treated with dorsomorphin co-treated with 4-(5-benzo(1,3)dioxol-5-yl-4-pyridin-2-yl-1H-imidazol-2-yl)benzamide] results in decreased expression of TUBGCP3 mRNA (PMID 27188386)
- [NOG protein co-treated with the compound co-treated with dorsomorphin co-treated with 4-(5-benzo(1,3)dioxol-5-yl-4-pyridin-2-yl-1H-imidazol-2-yl)benzamide] results in decreased expression of TUBGCP6 mRNA (PMID 27188386)
- [NOG protein co-treated with the compound co-treated with dorsomorphin co-treated with 4-(5-benzo(1,3)dioxol-5-yl-4-pyridin-2-yl-1H-imidazol-2-yl)benzamide] results in decreased expression of TUT4 mRNA (PMID 27188386)
- [NOG protein co-treated with the compound co-treated with dorsomorphin co-treated with 4-(5-benzo(1,3)dioxol-5-yl-4-pyridin-2-yl-1H-imidazol-2-yl)benzamide] results in decreased expression of TVP23A mRNA (PMID 27188386)
- [NOG protein co-treated with the compound co-treated with dorsomorphin co-treated with 4-(5-benzo(1,3)dioxol-5-yl-4-pyridin-2-yl-1H-imidazol-2-yl)benzamide] results in decreased expression of TXNDC15 mRNA (PMID 27188386)
- [NOG protein co-treated with the compound co-treated with dorsomorphin co-treated with 4-(5-benzo(1,3)dioxol-5-yl-4-pyridin-2-yl-1H-imidazol-2-yl)benzamide] results in decreased expression of TYSND1 mRNA (PMID 27188386)
- [NOG protein co-treated with the compound co-treated with dorsomorphin co-treated with 4-(5-benzo(1,3)dioxol-5-yl-4-pyridin-2-yl-1H-imidazol-2-yl)benzamide] results in decreased expression of TYW5 mRNA (PMID 27188386)
- [NOG protein co-treated with the compound co-treated with dorsomorphin co-treated with 4-(5-benzo(1,3)dioxol-5-yl-4-pyridin-2-yl-1H-imidazol-2-yl)benzamide] results in decreased expression of UBE2E1 mRNA (PMID 27188386)
- [NOG protein co-treated with the compound co-treated with dorsomorphin co-treated with 4-(5-benzo(1,3)dioxol-5-yl-4-pyridin-2-yl-1H-imidazol-2-yl)benzamide] results in decreased expression of UBE2H mRNA (PMID 27188386)
- [NOG protein co-treated with the compound co-treated with dorsomorphin co-treated with 4-(5-benzo(1,3)dioxol-5-yl-4-pyridin-2-yl-1H-imidazol-2-yl)benzamide] results in decreased expression of UBE2L3 mRNA (PMID 27188386)
- [NOG protein co-treated with the compound co-treated with dorsomorphin co-treated with 4-(5-benzo(1,3)dioxol-5-yl-4-pyridin-2-yl-1H-imidazol-2-yl)benzamide] results in decreased expression of UBE2R2 mRNA (PMID 27188386)
- [NOG protein co-treated with the compound co-treated with dorsomorphin co-treated with 4-(5-benzo(1,3)dioxol-5-yl-4-pyridin-2-yl-1H-imidazol-2-yl)benzamide] results in decreased expression of UBE2W mRNA (PMID 27188386)
- [NOG protein co-treated with the compound co-treated with dorsomorphin co-treated with 4-(5-benzo(1,3)dioxol-5-yl-4-pyridin-2-yl-1H-imidazol-2-yl)benzamide] results in decreased expression of UBE3D mRNA (PMID 27188386)
- [NOG protein co-treated with the compound co-treated with dorsomorphin co-treated with 4-(5-benzo(1,3)dioxol-5-yl-4-pyridin-2-yl-1H-imidazol-2-yl)benzamide] results in decreased expression of UBN2 mRNA (PMID 27188386)
- [NOG protein co-treated with the compound co-treated with dorsomorphin co-treated with 4-(5-benzo(1,3)dioxol-5-yl-4-pyridin-2-yl-1H-imidazol-2-yl)benzamide] results in decreased expression of UGDH mRNA (PMID 27188386)
- [NOG protein co-treated with the compound co-treated with dorsomorphin co-treated with 4-(5-benzo(1,3)dioxol-5-yl-4-pyridin-2-yl-1H-imidazol-2-yl)benzamide] results in decreased expression of ULK2 mRNA (PMID 27188386)
- [NOG protein co-treated with the compound co-treated with dorsomorphin co-treated with 4-(5-benzo(1,3)dioxol-5-yl-4-pyridin-2-yl-1H-imidazol-2-yl)benzamide] results in decreased expression of UNC119 mRNA (PMID 27188386)
- [NOG protein co-treated with the compound co-treated with dorsomorphin co-treated with 4-(5-benzo(1,3)dioxol-5-yl-4-pyridin-2-yl-1H-imidazol-2-yl)benzamide] results in decreased expression of UNC5D mRNA (PMID 27188386)
- [NOG protein co-treated with the compound co-treated with dorsomorphin co-treated with 4-(5-benzo(1,3)dioxol-5-yl-4-pyridin-2-yl-1H-imidazol-2-yl)benzamide] results in decreased expression of UNKL mRNA (PMID 27188386)
- [NOG protein co-treated with the compound co-treated with dorsomorphin co-treated with 4-(5-benzo(1,3)dioxol-5-yl-4-pyridin-2-yl-1H-imidazol-2-yl)benzamide] results in decreased expression of UNK mRNA (PMID 27188386)
- [NOG protein co-treated with the compound co-treated with dorsomorphin co-treated with 4-(5-benzo(1,3)dioxol-5-yl-4-pyridin-2-yl-1H-imidazol-2-yl)benzamide] results in decreased expression of UPF3A mRNA (PMID 27188386)
- [NOG protein co-treated with the compound co-treated with dorsomorphin co-treated with 4-(5-benzo(1,3)dioxol-5-yl-4-pyridin-2-yl-1H-imidazol-2-yl)benzamide] results in decreased expression of UQCC1 mRNA (PMID 27188386)
- [NOG protein co-treated with the compound co-treated with dorsomorphin co-treated with 4-(5-benzo(1,3)dioxol-5-yl-4-pyridin-2-yl-1H-imidazol-2-yl)benzamide] results in decreased expression of UQCC2 mRNA (PMID 27188386)
- [NOG protein co-treated with the compound co-treated with dorsomorphin co-treated with 4-(5-benzo(1,3)dioxol-5-yl-4-pyridin-2-yl-1H-imidazol-2-yl)benzamide] results in decreased expression of UQCC6 mRNA (PMID 27188386)
- [NOG protein co-treated with the compound co-treated with dorsomorphin co-treated with 4-(5-benzo(1,3)dioxol-5-yl-4-pyridin-2-yl-1H-imidazol-2-yl)benzamide] results in decreased expression of USE1 mRNA (PMID 27188386)
- [NOG protein co-treated with the compound co-treated with dorsomorphin co-treated with 4-(5-benzo(1,3)dioxol-5-yl-4-pyridin-2-yl-1H-imidazol-2-yl)benzamide] results in decreased expression of USP11 mRNA (PMID 27188386)
- [NOG protein co-treated with the compound co-treated with dorsomorphin co-treated with 4-(5-benzo(1,3)dioxol-5-yl-4-pyridin-2-yl-1H-imidazol-2-yl)benzamide] results in decreased expression of USP42 mRNA (PMID 27188386)
- [NOG protein co-treated with the compound co-treated with dorsomorphin co-treated with 4-(5-benzo(1,3)dioxol-5-yl-4-pyridin-2-yl-1H-imidazol-2-yl)benzamide] results in decreased expression of USP47 mRNA (PMID 27188386)
- [NOG protein co-treated with the compound co-treated with dorsomorphin co-treated with 4-(5-benzo(1,3)dioxol-5-yl-4-pyridin-2-yl-1H-imidazol-2-yl)benzamide] results in decreased expression of USP49 mRNA (PMID 27188386)
- [NOG protein co-treated with the compound co-treated with dorsomorphin co-treated with 4-(5-benzo(1,3)dioxol-5-yl-4-pyridin-2-yl-1H-imidazol-2-yl)benzamide] results in decreased expression of VAMP1 mRNA (PMID 27188386)
- [NOG protein co-treated with the compound co-treated with dorsomorphin co-treated with 4-(5-benzo(1,3)dioxol-5-yl-4-pyridin-2-yl-1H-imidazol-2-yl)benzamide] results in decreased expression of VASH1 mRNA (PMID 27188386)
- [NOG protein co-treated with the compound co-treated with dorsomorphin co-treated with 4-(5-benzo(1,3)dioxol-5-yl-4-pyridin-2-yl-1H-imidazol-2-yl)benzamide] results in decreased expression of VAT1L mRNA (PMID 27188386)
- [NOG protein co-treated with the compound co-treated with dorsomorphin co-treated with 4-(5-benzo(1,3)dioxol-5-yl-4-pyridin-2-yl-1H-imidazol-2-yl)benzamide] results in decreased expression of VCAM1 mRNA (PMID 27188386)
- [NOG protein co-treated with the compound co-treated with dorsomorphin co-treated with 4-(5-benzo(1,3)dioxol-5-yl-4-pyridin-2-yl-1H-imidazol-2-yl)benzamide] results in decreased expression of VIRMA mRNA (PMID 27188386)
- [NOG protein co-treated with the compound co-treated with dorsomorphin co-treated with 4-(5-benzo(1,3)dioxol-5-yl-4-pyridin-2-yl-1H-imidazol-2-yl)benzamide] results in decreased expression of VPS52 mRNA (PMID 27188386)
- [NOG protein co-treated with the compound co-treated with dorsomorphin co-treated with 4-(5-benzo(1,3)dioxol-5-yl-4-pyridin-2-yl-1H-imidazol-2-yl)benzamide] results in decreased expression of VSNL1 mRNA (PMID 27188386)
- [NOG protein co-treated with the compound co-treated with dorsomorphin co-treated with 4-(5-benzo(1,3)dioxol-5-yl-4-pyridin-2-yl-1H-imidazol-2-yl)benzamide] results in decreased expression of VTI1B mRNA (PMID 27188386)
- [NOG protein co-treated with the compound co-treated with dorsomorphin co-treated with 4-(5-benzo(1,3)dioxol-5-yl-4-pyridin-2-yl-1H-imidazol-2-yl)benzamide] results in decreased expression of VWDE mRNA (PMID 27188386)

Compound: Valproic Acid (MeSH D014635)
